Possible Homo sapiens genes, matched automatically to the figure's text: FMR1, GRM5

Caption: Heuristic models of the interaction between mGluR5 and FMRP. Illustrated are simple logical relationships between FMRP and mGluR5-stimulated synaptic protein synthesis. A, a model in which FMRP or an FMRP-regulated protein specifically inhibits the signaling pathway that couples mGluR5 to translation. B, An alternative model in which signaling is unaffected in the absence of FMRP, but the consequences on protein synthesis are exaggerated. The results of the current investigation favor model B.
Paper: Hypersensitivity to mGluR5 and ERK1/2 Leads to Excessive Protein Synthesis in the Hippocampus of a Mouse Model of Fragile X Syndrome. Emily K. Osterweil, et al. J Neurosci. 2010 Nov 17;30(46):15616-15627. PMC3400430, F5
Pathway figure: Heuristic models of the interaction between mGluR5 and FMRP
